D-glycero-D-manno-heptose 7-phosphate biosynthesis in Colwellia psychrerythraea (strain 34H / ATCC BAA-681) (Vibrio psychroerythus)

Class: Carbohydrate biosynthesis

Sub-pathway: D-glycero-alpha-D-manno-heptose 7-phosphate and D-glycero-beta-D-manno-heptose 7-phosphate from sedoheptulose 7-phosphate
Step 1 of 1: Phosphoheptose isomerase, gene gmhA (CPS_4434), UniProt Q47VU0, EC 5.3.1.28
  2 D-sedoheptulose 7-phosphate = D-glycero-alpha-D-manno-heptose 7-phosphate + D-glycero-beta-D-manno-heptose 7-phosphate [RHEA:27489]
  Cofactors: Zn(2+)
  Location: Cytoplasm
  Evidence for the pathway: by sequence model
